DAB1-overexpression to RELN-VLDLR-PI3K signaling pathway
KEGG network element N00964, Homo sapiens
Type: Variant

Definition
RELN -> VLDLR == DAB1* -> PI3K -> PIP3 -> AKT

Steps
1. RELN activates VLDLR.
2. VLDLR forms a complex with DAB1*.
3. DAB1* activates PI3K (PIK3CA, PIK3CB, PIK3CD).
4. PI3K leads to PIP3 (Phosphatidylinositol-3, 4, 5-trisphosphate).
5. PIP3 activates AKT (AKT1, AKT2, AKT3).

Variants
  1600v1 (DAB1*)  DAB1 overexpression

Metabolites
  Phosphatidylinositol-3,4,5-trisphosphate (C05981)

Genes
  RELN; reelin (GeneID 5649)
  VLDLR; very low density lipoprotein receptor (GeneID 7436)
  DAB1; DAB adaptor protein 1 (GeneID 1600)
  PIK3CA; phosphatidylinositol-4,5-bisphosphate 3-kinase catalytic subunit alpha (GeneID 5290)
  PIK3CB; phosphatidylinositol-4,5-bisphosphate 3-kinase catalytic subunit beta (GeneID 5291)
  PIK3CD; phosphatidylinositol-4,5-bisphosphate 3-kinase catalytic subunit delta (GeneID 5293)
  AKT1; AKT serine/threonine kinase 1 (GeneID 207)
  AKT2; AKT serine/threonine kinase 2 (GeneID 208)
  AKT3; AKT serine/threonine kinase 3 (GeneID 10000)

Network maps
  Spinocerebellar ataxia (nt06462)

Pathways
  Spinocerebellar ataxia (hsa05017)

Diseases
  Spinocerebellar ataxia (SCA) (H00063)

References
  Corral-Juan M et al. Clinical, genetic and neuropathological characterization of spinocerebellar ataxia type 37. Brain 141:1981-1997 (2018) doi:10.1093/brain/awy137
  Matilla-Duenas A and Volpini V. Spinocerebellar Ataxia Type 37 GeneReviews (1993)
